# AC-PKA-HCN signaling
KEGG network element N01905, Homo sapiens
Type: Reference

[Definition]
ADCY -> cAMP -> PKA -> PPP1R1B -| PP1 -| HCN

[Steps]
Step 1: ADCY (ADCY1, ADCY2, ADCY3, ADCY4, ADCY5, ADCY6, ADCY7, ADCY8, ADCY9) leads to cAMP (3', 5'-Cyclic AMP).
Step 2: cAMP activates PKA (PRKACA+PRKACB+PRKACG).
Step 3: PKA activates PPP1R1B.
Step 4: PPP1R1B inhibits PP1 (PPP1CA+PPP1CB+PPP1CC).
Step 5: PP1 inhibits HCN (HCN1, HCN2, HCN3, HCN4).

[Metabolites]
3',5'-Cyclic AMP (C00575)

[Genes]
ADCY1; adenylate cyclase 1 (GeneID 107)
ADCY2; adenylate cyclase 2 (GeneID 108)
ADCY3; adenylate cyclase 3 (GeneID 109)
ADCY4; adenylate cyclase 4 (GeneID 196883)
ADCY5; adenylate cyclase 5 (GeneID 111)
ADCY6; adenylate cyclase 6 (GeneID 112)
ADCY7; adenylate cyclase 7 (GeneID 113)
ADCY8; adenylate cyclase 8 (GeneID 114)
ADCY9; adenylate cyclase 9 (GeneID 115)
PRKACA; protein kinase cAMP-activated catalytic subunit alpha (GeneID 5566)
PRKACB; protein kinase cAMP-activated catalytic subunit beta (GeneID 5567)
PRKACG; protein kinase cAMP-activated catalytic subunit gamma (GeneID 5568)
PPP1R1B; protein phosphatase 1 regulatory inhibitor subunit 1B (GeneID 84152)
PPP1CA; protein phosphatase 1 catalytic subunit alpha (GeneID 5499)
PPP1CB; protein phosphatase 1 catalytic subunit beta (GeneID 5500)
PPP1CC; protein phosphatase 1 catalytic subunit gamma (GeneID 5501)
HCN1; hyperpolarization activated cyclic nucleotide gated potassium channel 1 (GeneID 348980)
HCN2; hyperpolarization activated cyclic nucleotide gated potassium and sodium channel 2 (GeneID 610)
HCN3; hyperpolarization activated cyclic nucleotide gated potassium channel 3 (GeneID 57657)
HCN4; hyperpolarization activated cyclic nucleotide gated potassium channel 4 (GeneID 10021)

[Network maps]
Neuroactive ligand signaling (nt06544)

[References]
Xing B et al. Norepinephrine versus dopamine and their interaction in modulating synaptic function in the prefrontal cortex. Brain Res 1641:217-33 (2016) PMID:26790349
Gilsbach R et al. Pre- versus postsynaptic signaling by alpha(2)-adrenoceptors. Curr Top Membr 67:139-60 (2011) PMID:21771489
